Subunit: SMARCC2
Organism: Homo sapiens

Complexes listed under this subunit:
SMARCB1, SMARCC2 x2 [PDB; PDB:6kag]
PYR complex: SMARCB1, SMARCC2, SMARCC1, SMARCD2, SMARCE1, SMARCD1 [Compleat; PMID 9892636]
RNA polymerase II complex, (CDK8 complex), chromatin structure modifying: CCNC, GTF2F1, CDK8, CCNH, SMARCB1, MED21, SMARCC2, SMARCC1 [CORUM, Compleat; PMID 9710619]